Methyldopa Metabolism Pathway (SMP0125325)

Organism: Homo sapiens
Category: Metabolite Pathway / Metabolic

Summary
Methyldopa is a centrally-acting alpha-2 adrenergic agonist used to manage hypertension alone or in combination with hydrochlorothiazide, and to treat hypertensive crises. Methyldopa is incompletely absorbed from the gastrointestinal tract following oral administration. It can also be administered intravenously. Two isomers of methyldopa undergo different metabolic pathways. L-α-methyldopa is biotransformed to its pharmacologically active metabolite, alpha-methylnorepinephrine. Methyldopa is extensively metabolized in the liver to form the main circulating metabolite in the plasma, alpha (α)-methyldopa mono-O-sulfate. Its other metabolites also include 3-O-methyl-α-methyldopa; 3,4-dihydroxyphenylacetone; α-methyldopamine; and 3-O-methyl-α-methyldopamine. These metabolites are further conjugated in the liver to form sulfate conjugates. After intravenous administration, the most prominent metabolites are alpha-methyldopamine and the glucuronide of dihydroxyphenylacetone, along with other uncharacterized metabolites. Approximately 70% of absorbed methyldopa is excreted in the urine as unchanged parent drug (24%) and α-methyldopa mono-O-sulfate (64%), with variability.3-O-methyl-α-methyldopa accounted for about 4% of urinary excretion products. Other metabolites like 3,4-dihydroxyphenylacetone, α-methyldopamine, and 3-O-methyl-α-methyldopamine and their conjugates are also excreted in urine.

Proteins
Sulfate transporter (SLC26A2, P50443); Catechol O-methyltransferase (COMT, P21964); Sulfotransferase 1A1 (SULT1A1, P50225); Aromatic-L-amino-acid decarboxylase (DDC, P20711); Dopamine beta-hydroxylase (DBH, P09172); Phenylethanolamine N-methyltransferase (PNMT, P11086); UDP-glucuronosyltransferase 1-1 (UGT1A1, P22309)

Compounds and other labels in the diagram
3,4-Dihydroxyphenylacetone; Adenosine 3',5'-diphosphate; Ascorbic acid; Carbon dioxide; Copper; Glucuronide; Hydrogen Ion; Magnesium; Methyldopa; monodehydroascorbate radical; Oxygen; Phosphoadenosine phosphosulfate; Pyridoxal 5'-phosphate; S-Adenosylhomocysteine; S-Adenosylmethionine; Sulfate; Uridine 5'-diphosphate; Uridine diphosphate glucuronic acid; Water

References
PMID 31869135, PMID 1707278, PMID 1847521, PMID 8055944, PMID 12471039, PMID 20417180, PMID 8363592, PMID 2590185, PMID 1612608, PMID 1540578, PMID 10490716, PMID 15164053, PMID 3443096